3-oxo-(8Z,11Z,14Z,17Z,20Z,23Z)-hexacosahexaenoyl-CoA + NADPH + H(+) = (3R)-hydroxy-(8Z,11Z,14Z,17Z,20Z,23Z)-hexacosahexaenoyl-CoA + NADP(+)
Rhea reaction RHEA:39575

Left side:
- 3-oxo-(8Z,11Z,14Z,17Z,20Z,23Z)-hexacosahexaenoyl-CoA [(8Z,11Z,14Z,17Z,20Z,23Z)-3-oxohexacosahexaenoyl-CoA(4−)]: CHEBI:74305; formula C47H68N7O18P3S, charge -4; SMILES CC/C=C\C/C=C\C/C=C\C/C=C\C/C=C\C/C=C\CCCCC(=O)CC(=O)SCCNC(=O)CCNC(=O)[C@H](O)C(C)(C)COP(=O)([O-])OP(=O)([O-])OC[C@H]1O[C@@H](n2cnc3c(N)ncnc32)[C@H](O)[C@@H]1OP(=O)([O-])[O-]
- NADPH [NADPH(4−)]: CHEBI:57783; formula C21H26N7O17P3, charge -4; SMILES NC(=O)C1=CN([C@@H]2O[C@H](COP(=O)([O-])OP(=O)([O-])OC[C@H]3O[C@@H](n4cnc5c(N)ncnc54)[C@H](OP(=O)([O-])[O-])[C@@H]3O)[C@@H](O)[C@H]2O)C=CC1
- H(+) [hydron]: CHEBI:15378; formula H, charge 1; SMILES [H+]
Right side:
- (3R)-hydroxy-(8Z,11Z,14Z,17Z,20Z,23Z)-hexacosahexaenoyl-CoA [(3R,8Z,11Z,14Z,17Z,20Z,23Z)-hydroxyhexacosahexaenoyl-CoA(4−)]: CHEBI:76491; formula C47H70N7O18P3S, charge -4; SMILES CC/C=C\C/C=C\C/C=C\C/C=C\C/C=C\C/C=C\CCCC[C@@H](O)CC(=O)SCCNC(=O)CCNC(=O)[C@H](O)C(C)(C)COP(=O)([O-])OP(=O)([O-])OC[C@H]1O[C@@H](n2cnc3c(N)ncnc32)[C@H](O)[C@@H]1OP(=O)([O-])[O-]
- NADP(+) [NADP(3−)]: CHEBI:58349; formula C21H25N7O17P3, charge -3; SMILES NC(=O)c1ccc[n+]([C@@H]2O[C@H](COP(=O)([O-])OP(=O)([O-])OC[C@H]3O[C@@H](n4cnc5c(N)ncnc54)[C@H](OP(=O)([O-])[O-])[C@@H]3O)[C@@H](O)[C@H]2O)c1
Reaction SMILES (left to right): CC/C=C\C/C=C\C/C=C\C/C=C\C/C=C\C/C=C\CCCCC(=O)CC(=O)SCCNC(=O)CCNC(=O)[C@H](O)C(C)(C)COP(=O)([O-])OP(=O)([O-])OC[C@H]1O[C@@H](N2C=NC3=C2N=CN=C3N)[C@H](O)[C@@H]1OP(=O)([O-])[O-].NC(=O)C1=CN([C@@H]2O[C@H](COP(=O)([O-])OP(=O)([O-])OC[C@H]3O[C@@H](N4C=NC5=C4N=CN=C5N)[C@H](OP(=O)([O-])[O-])[C@@H]3O)[C@@H](O)[C@H]2O)C=CC1.[H+]>>CC/C=C\C/C=C\C/C=C\C/C=C\C/C=C\C/C=C\CCCC[C@@H](O)CC(=O)SCCNC(=O)CCNC(=O)[C@H](O)C(C)(C)COP(=O)([O-])OP(=O)([O-])OC[C@H]1O[C@@H](N2C=NC3=C2N=CN=C3N)[C@H](O)[C@@H]1OP(=O)([O-])[O-].NC(=O)C1=CC=C[N+]([C@@H]2O[C@H](COP(=O)([O-])OP(=O)([O-])OC[C@H]3O[C@@H](N4C=NC5=C4N=CN=C5N)[C@H](OP(=O)([O-])[O-])[C@@H]3O)[C@@H](O)[C@H]2O)=C1
Status: approved, chemically balanced.
Gene Ontology function: GO:0018454 acetoacetyl-CoA reductase activity
Specific form of: a very-long-chain (3R)-3-hydroxyacyl-CoA + NADP(+) = a very-long-chain 3-oxoacyl-CoA + NADPH + H(+) (RHEA:48680)

Literature: PMID:12482854
